ketohexokinase
EC 2.7.1.3
Class: Transferases > Transferring phosphorus-containing groups > Phosphotransferases with an alcohol group as acceptor
Systematic name: ATP:D-fructose 1-phosphotransferase
Also called: ketohexokinase (phosphorylating)

Reaction
* ATP + D-fructose = ADP + D-fructose 1-phosphate

Reactions in KEGG
* ATP + Sedoheptulose <=> ADP + Sedoheptulose 1-phosphate (R03819)
* ATP + D-Fructose <=> ADP + D-Fructose 1-phosphate (R00866)

Substrates
* ATP; D-fructose

Products
* ADP; D-fructose 1-phosphate

Pathways
* Fructose and mannose metabolism (map00051)
* Metabolic pathways (map01100)
* Microbial metabolism in diverse environments (map01120)

Comment
* D-Sorbose, D-tagatose and 5-dehydro-D-fructose and a number of other ketoses and their analogues can also act as substrates [4].

Orthologs
* ketohexokinase (khk, K27475)
* ketohexokinase (KHK, K00846): human KHK

History
* EC 2.7.1.3 created 1961

References
* CORI GT et al. The metabolism of fructose in liver; isolation of fructose-I-phosphate and inorganic pyrophosphate. Biochim Biophys Acta 7:304-17 (1951) PMID:14858418
* HERS HG. [Liver fructokinase.] Biochim Biophys Acta 8:416-23 (1952) PMID:13208667
* PARKS RE Jr et al. Liver fructokinase. J Biol Chem 227:231-42 (1957) PMID:13449068
* Raushel FM and Cleland WW. Bovine liver fructokinase: purification and kinetic properties. Biochemistry 16:2169-75 (1977) PMID:193556
